# SAM-SAH regulon

Organism: Oceanicola batsensis HTCC2597
Source: RegPrecise 3
Regulator type: RNA regulatory element
Size: 1 genes in 1 operons
Method: comparative genomics reconstruction; positions are relative to the first gene's start codon

Regulated operons:
Operon metK
  Element: CGCTGTCCCAACGGC... at -31 (score 46.2)
  metK (OB2597_14801): S-adenosylmethionine synthetase (EC 2.5.1.6)

Biological process: Methionine metabolism
Effector: S-adenosylmethionine; S-adenosylhomocysteine
Regulator family: RF01727
Regulog: SAM-SAH - Rhodobacterales
